# TRAK2
Organism: Homo sapiens
Identifier: O60296
Protein name: Trafficking kinesin-binding protein 2

Regulation collected from pathway and interaction resources:
- KIF5C (Kinesin heavy chain isoform 5C) activates TRAK2 [HINT, SIGNOR; PMID 15644324, 33961781, 24161670]
- AR (Androgen receptor) regulates transcription of TRAK2 [HTRIdb; PMID 20610535]
- FOXP3 (Forkhead box protein P3) regulates transcription of TRAK2 [HTRIdb; PMID 20554955]
- Binding partners, no direction known: GABRB2 [HPRD, Lit-BM-17; PMID 12034717, 12435728]

Intercellular roles and location: intracellular